L-tryptophan degradation VI (via tryptamine)

Organisms with evidence: Arabidopsis thaliana, Catharanthus roseus
Source: PlantCyc 17.0

Reactions in order:
1. L-tryptophan + H+ => tryptamine + CO2 (EC 4.1.1.28, 4.1.1.105; AROMATIC-L-AMINO-ACID-DECARBOXYLASE-RXN)
   enzyme: tryptophan decarboxylase [Catharanthus roseus], encoded by G-9022; inhibited by p-chloromercuribenzoate, D-tryptophan (noncompetitive), tryptamine (competitive); evidence: PMID 12228625, 12242360. Note: tryptophan decarboxylase (TDC) of Catharanthus roseus has been purifed, and found to be a homodimer of a 55 kDa subunit. The average percentage of TDC in the cells was 0.0002%, but increased to 0.03% when indole alkaloid biosynthesis was induced. The Catharanthus roseus gene was cloned and overexpressed in Nicotiana tabacum, resulting in high tryptamine levels and resistance to Aleyrodinae (whitefly). When the gene was introduced to potato, a drastic alteration in the balance of key substrate and product pools involved in the shikimate and phenylpropanoid pathways was observed. Transgenic potato tubers expressing the gene accumulated tryptamine, and demonstrated a dramatic decrease in the levels of L-tryptophan, L-phenylalanine, and phenylalanine-derived phenolic compounds.
   enzyme: tryptophan decarboxylase [Ophiorrhiza pumila], encoded by tdc; evidence: PMID 12721380. Note: A cDNA clone was isolated from hairy root cultures of O. pumilla. The cDNA was recombinantly expressed in E.coli and functionally characterized. The cDNA encoded a protein sequence that shares identity with other plant tryptophan decarboxylase. The enzyme expression in hairy roots, stem and leaves correlated with increased production of tryptamine in these tissues. The regulation of STR and TDC genes appear to coordinated for the biosynthesis of captothecin.
   enzyme: tryptophan decarboxylase [Camptotheca acuminata], encoded by tdc1; evidence: PMID 9225462. Note: A cDNA clone was isolated from Camptotheca acuminata. The cDNA was recombinantly expressed in E.coli and functionally characterized. The gene product shared identity with trytophan decarboxylase and decarboxylated tryptophan selectively and was inactive against tyrosine and phenylalanine. It was expressed in stressed tissue and seedling development correlating with alkaloid accumulation. These observations indicated that tdc1 was developmentally regulated.
   enzyme: tryptophan decarboxylase [Camptotheca acuminata], encoded by tdc2; evidence: PMID 9225462. Note: A cDNA clone was isolated from Camptotheca acuminata. The cDNA was recombinantly expressed in E.coli and functionally characterized. The gene product shared identity with trytophan decarboxylase named tdc2 and decarboxylated L-tryptophan selectively and was inactive against tyrosine and phenylalanine. It was not expressed in stressed tissue and absent in seedling development correlating with alkaloid accumulation. These observations indicated that tdc2 was not developmentally regulated.
2. tryptamine + H2O + dioxygen => ammonium + (indol-3-yl)acetaldehyde + hydrogen peroxide (EC 1.4.3.4; RXN-1401)
   no enzyme is linked to this step in the database
3. (indol-3-yl)acetaldehyde + dioxygen + H2O => H+ + (indol-3-yl)acetate + hydrogen peroxide (EC 1.2.3.7; INDOLE-3-ACETALDEHYDE-OXIDASE-RXN)
   enzyme: (indol-3-yl)acetaldehyde:oxygen oxidoreductase [Arabidopsis thaliana], encoded by AAO3 (AT2G27150); evidence: PMID 10972874, 11050171. Note: The Arabidopsis AAO3 gene was expressed in Pichia pastoris. The homodimeric protein it encodes (AOδ) was shown to catalyze the oxidation of a variety of aldehyde into their acid form. Importantly, abscisic aldehyde was shown to be a substrate of the enzyme. This is in contrast with the other two aldehyde oxidases identified so far: aldehyde oxidase and aldehyde oxidase / indole-3-acetaldehyde oxidase.
   enzyme: indole-3-acetaldehyde oxidase [Arabidopsis thaliana], gene not recorded; evidence: PMID 10739959, 9489015. Note: The Arabidopsis aldehyde oxidase 1 (AO1) was expressed in yeast. Enzyme purification and assay demonstrated its enzyme activity in converting indole-3-acetaldehyde to indole-3-acetate (IAA). The correlation between a higher AO1 enzyme activity level with a increased level of IAA production in an Arabidopsis IAA-overproducing mutant, superroot1 (sur1), suggested the involvement of AO1 in IAA biosynthesis in vivo.

Genes (5): G-9022, tdc, tdc1, tdc2, AAO3

Identifier: PWY-3181
Pathway class: L-tryptophan Degradation; Alkaloid Biosynthesis; Nitrogen-Containing Secondary Compound Biosynthesis
Linked pathways: tryptamine -> tryptamine + secologanin => 3-α(S)-strictosidine + H2O
Expected taxonomic range: Bacteria; Viridiplantae
References: PMID 4036551, 8098507, 12228625, 8868227, 14423022, 4960870

Summary:
Tryptamine is an important molecule in eukaryotes. In mammals, tryptamine is an endogenous neuroactive metabolite of tryptophan, with behavioral, physiological and pharmacological effects [PMID 8098507]. In plants, tryptamine is a merging point of primary and secondary metabolism. Tryptamine, which is derived from tryptophan by the action of tryptophan decarboxylase, provides the indole unit of monoterpenoid-indole and derived alkaloids, many of which are psychoactive [PMID 8868227, 9490777]. Tryptophan decarboxylase has been cloned from Catharanthus roseus, and overexpressed in Nicotiana tabacum; it resulted in high tryptamine levels, and resistance to whitefly [PMID 12228625]. The pathway is widely spread in plants and fungi [PMID 8868227], but little information is available about tryptamine in bacterial metabolism. Mitoma and Udenfriend [PMID 14423022] have demonstrated that strains of Streptococcus faecalis possess tryptophan decarboxylase activity, transforming tryptophan to tryptamine. However, since their enzyme preparation also had tyrosine and phenylalanine decarboxylase activity, and taking into account the very high Km that enzyme had for tryptophan (13 mM), they were not sure whether tryptophan decarboxylation in that organism was a result of a distinct enzyme or an activity of aromatic L-amino acid decarboxylase (EC 4.1.1.28). Perley and Stowe [PMID 4960870] demonstrated production of tryptamine from tryptophan by Bacillus cereus strain KVT. The enzyme required pyridoxal phosphate as a cofactor, and had an optimum pH of 8.0. Buki et al [PMID 4036551] isolated and partially purified a tryptophan decarboxylase from another Bacillus strain. Nakazawa et al detected an aromatic L-amino acid decarboxylase in several bacterial species, which was highly active against tryptophan, forming tryptamine [PMID 4441405]. The highest activity was detected in several Micrococcus species. The carboxylase was produced constitutively, but was repressed by high concentrations of tryptamine. It has been suggested that the soil bacterium Azospirillum brasilense, which lives in association with the roots of grasses and cereals, possesses a pathway for the production of IAA from tryptophan via tryptamine [PMID 11129057]. The organism was able to convert tryptamine, which was added to the growth medium, to IAA, but no enzyme has been identified.
